EC 1.1.1.284: S-(hydroxymethyl)glutathione dehydrogenase

Other names: ADH3; chi-ADH; class III alcohol dehydrogenase; FDH; formaldehyde dehydrogenase; formaldehyde dehydrogenase (glutathione); formic dehydrogenase; GD-FALDH; glutathione-dependent formaldehyde dehydrogenase; GS-FDH; NAD- and glutathione-dependent formaldehyde dehydrogenase; NAD-dependent formaldehyde dehydrogenase; NAD-linked formaldehyde dehydrogenase
Class: Oxidoreductases (EC 1.-.-.-) > Acting on the CH-OH group of donors (EC 1.1.-.-) > With NAD(+) or NADP(+) as acceptor (EC 1.1.1.-)
Reaction catalysed:
- S-(hydroxymethyl)glutathione + NADP(+) = S-formylglutathione + NADPH + H(+)
- S-(hydroxymethyl)glutathione + NAD(+) = S-formylglutathione + NADH + H(+)
Rhea reactions: S-(hydroxymethyl)glutathione + NADP(+) = S-formylglutathione + NADPH + H(+) (RHEA:19981); S-(hydroxymethyl)glutathione + NAD(+) = S-formylglutathione + NADH + H(+) (RHEA:19985)
Comments:
- The substrate, S-(hydroxymethyl)glutathione, forms spontaneously from glutathione and formaldehyde; its rate of formation is increased in some bacteria by the presence of EC 4.4.1.22.
- Forms part of the pathway that detoxifies formaldehyde, since the product is hydrolyzed by EC 3.1.2.12.
- Also specifically reduces S-nitrosylglutathione.
- Formerly EC 1.2.1.1.
Cofactors recorded on its proteins: Zn(2+) (45)

Swiss-Prot proteins (45 in 43 organisms):
- Arabidopsis thaliana (Mouse-ear cress): ADH2 (Q96533)
- Aspergillus flavus (strain ATCC 200026 / FGSC A1120 / IAM 13836 / NRRL 3357 / JCM 12722 / SRRC 167): FDH1 (P9WEE4)
- Aspergillus oryzae (strain ATCC 42149 / RIB 40) (Yellow koji mold): FDH1 (P0CL53)
- Bos taurus (Bovine): ADH5 (Q3ZC42)
- Caenorhabditis elegans: adh-5 (Q17335)
- Candida maltosa (Yeast): FDH1 (Q06099)
- Cereibacter sphaeroides (strain ATCC 17023 / DSM 158 / JCM 6121 / CCUG 31486 / LMG 2827 / NBRC 12203 / NCIMB 8253 / ATH 2.4.1.) (Rhodobacter sphaeroides): adhI (P72324)
- Dictyostelium discoideum (Social amoeba): adh5 (Q54TC2)
- Drosophila melanogaster (Fruit fly): Fdh (P46415)
- Equus caballus (Horse): ADH5 (P19854)
- Escherichia coli (strain ATCC 8739 / DSM 1576 / NBRC 3972 / NCIMB 8545 / WDCM 00012 / Crooks): frmA (B1J085)
- Escherichia coli (strain K12): frmA (P25437)
- Escherichia coli (strain SMS-3-5 / SECEC): frmA (B1LIP1)
- Escherichia coli (strain UTI89 / UPEC): frmA (Q1RFI7)
- Escherichia coli O139:H28 (strain E24377A / ETEC): frmA (A7ZIA4)
- Escherichia coli O157:H7: frmA (Q8X5J4)
- Escherichia coli O1:K1 / APEC: frmA (A1A835)
- Escherichia coli O6:H1 (strain CFT073 / ATCC 700928 / UPEC): frmA (Q8FKG1)
- Escherichia coli O6:K15:H31 (strain 536 / UPEC): frmA (Q0TKS7)
- Escherichia coli O9:H4 (strain HS): frmA (A7ZX04)
- Gadus morhua (Atlantic cod): P81600, P81601
- Haemophilus influenzae (strain ATCC 51907 / DSM 11121 / KW20 / Rd): frmA (P44557)
- Homo sapiens (Human): ADH5 (P11766)
- Komagataella pastoris (Yeast) (Pichia pastoris): FLD1 (O74685)
- Methylobacter marinus: fdh (P47734)
- Mus musculus (Mouse): Adh5 (P28474)
- Myxine glutinosa (Atlantic hagfish): P80360
- Octopus vulgaris (Common octopus): OCTVUL_1B012658 (P81431)
- Oryctolagus cuniculus (Rabbit): ADH5 (O19053)
- Oryza sativa subsp. indica (Rice): ADHIII (A2XAZ3)
- Oryza sativa subsp. japonica (Rice): Os02g0815500 (Q0DWH1)
- Paracoccus denitrificans: flhA (P45382)
- Photobacterium damsela subsp. piscicida (Pasteurella piscicida): frmA (P39450)
- Pisum sativum (Garden pea) (Lathyrus oleraceus): P80572
- Rattus norvegicus (Rat): Adh5 (P12711)
- Saara hardwickii (Indian spiny-tailed lizard) (Uromastyx hardwickii): P80467
- Saccharomyces cerevisiae (strain ATCC 204508 / S288c) (Baker's yeast): SFA1 (P32771)
- Schizosaccharomyces pombe (strain 972 / ATCC 24843) (Fission yeast): SPBC1539.07c (P78870), SPCC13B11.04c (O74540)
- Scyliorhinus canicula (Small-spotted catshark) (Squalus canicula): P86884
- Shigella sonnei (strain Ss046): frmA (Q3Z550)
- Sparus aurata (Gilthead sea bream): P79896
- Synechocystis sp. (strain ATCC 27184 / PCC 6803 / Kazusa): frmA (P73138)
- Zea mays (Maize): FDH (P93629)
